MNXR133917: UMP/CMP kinase

Reaction: L-OddCDP + ADP = L-OddCMP + ATP
Not balanced or not checked.
Compounds:
- L-OddCDP (MNXM168158; sabiorkM:23753), C12H11Cl2N3O2, charge 0, SMILES COCC1=NN=C(O)/C1=C\NC1=CC(Cl)=CC(Cl)=C1
- ADP (MNXM40333; chebi:456216), C10H12N5O10P2, charge -3, SMILES NC1=NC=NC2=C1N=CN2[C@@H]1O[C@H](COP(=O)([O-])OP(=O)([O-])[O-])[C@@H](O)[C@H]1O
- L-OddCMP (MNXM168159; sabiorkM:23771), C8H12N3O7P, charge 0, SMILES N=C1C=CN([C@@H]2CO[C@H](COP(=O)(O)O)O2)C(O)=N1
- ATP (MNXM3; chebi:30616), C10H12N5O13P3, charge -4, SMILES NC1=NC=NC2=C1N=CN2[C@@H]1O[C@H](COP(=O)([O-])OP(=O)([O-])OP(=O)([O-])[O-])[C@@H](O)[C@H]1O
EC numbers: 2.7.4.14 (UMP/CMP kinase)

The same reaction in each source database:
- SABIO-RK 9692: ATP + L-OddCMP = ADP + L-OddCDP
